APOE (Homo sapiens): relations recorded in PhosphoSitePlus

APOE has its phosphorylation controlled by CSNK2A1 [PMID 15882073, 23911959].